Mrpl17 (MGI:MGI:1351608)
GO-CAM causal activity model. Organism: Mus musculus.

Annotated activities:
- Mrpl17 acts causally upstream of or within mitochondrion organization [author statement supported by traceable reference: PMID 10593885]
- Mrpl17 acts causally upstream of or within translation [sequence alignment: PMID 10593885]
- Mrpl17 has structural constituent of ribosome [sequence alignment: PMID 10593885]
Other statements:
- Mrpl17 (located in mitochondrial inner membrane) [high throughput direct assay: PMID 12865426]
- Mrpl17 (located in mitochondrion) [high throughput direct assay: PMID 18614015]
- Mrpl17 (part of mitochondrial large ribosomal subunit) [sequence alignment: PMID 10593885]